Curated chemical-gene interactions, Comparative Toxicogenomics Database
Organism: Rattus norvegicus

The compound results in decreased activity of protein:
- Anpep (PMID 6653171)

The compound affects the activity of protein:
- Ctsb (PMID 6653171)

Effects on cell and tissue processes:
- the compound affects bile acid metabolic process, in Intestines (PMID 36074177)
- the compound affects bile acid metabolic process, in Feces (PMID 36074177)
- [the compound affects bile acid metabolic process] which results in decreased metabolism of Glycochenodeoxycholic Acid, in Feces (PMID 36074177)
- [the compound affects bile acid metabolic process] which results in decreased metabolism of Glycocholic Acid, in Feces (PMID 36074177)
- [the compound affects bile acid metabolic process] which results in decreased metabolism of Taurochenodeoxycholic Acid, in Feces (PMID 36074177)
- [the compound affects bile acid metabolic process] which results in decreased metabolism of Taurocholic Acid, in Feces (PMID 36074177)
- [the compound affects bile acid metabolic process] which results in increased metabolism of Chenodeoxycholic Acid, in Feces (PMID 36074177)
- [the compound affects bile acid metabolic process] which results in increased metabolism of Cholic Acid, in Feces (PMID 36074177)
- [the compound affects bile acid metabolic process] which results in increased metabolism of Deoxycholic Acid, in Feces (PMID 36074177)
- [the compound affects bile acid metabolic process] which results in increased metabolism of hyodeoxycholic acid, in Feces (PMID 36074177)
- [the compound affects bile acid metabolic process] which results in increased metabolism of Lithocholic Acid, in Feces (PMID 36074177)
- [the compound affects bile acid metabolic process] which results in increased metabolism of muricholic acid, in Feces (PMID 36074177)
- [the compound affects bile acid metabolic process] which results in increased metabolism of muricholic acid analog, in Feces (PMID 36074177)
- [the compound affects bile acid metabolic process] which results in increased metabolism of Ursodeoxycholic Acid, in Feces (PMID 36074177)

Compound: Tobramycin (MeSH D014031)
